Organism: Homo sapiens

Transport:
Potassium: Cardiomyocyte, Cytosol => Extracellular Space; transporter in Cardiomyocyte, Cell Membrane

Subunits:
ATP-binding cassette sub-family C member 8 (ABCC8, UniProt Q09428). Putative subunit of the beta-cell ATP-sensitive potassium channel (KATP). Regulator of ATP-sensitive K(+) channels and insulin release
ATP-sensitive inward rectifier potassium channel 8 (KCNJ8, UniProt Q15842). This potassium channel is controlled by G proteins. Inward rectifier potassium channels are characterized by a greater tendency to allow potassium to flow into the cell rather than out of it. Their voltage dependence is regulated by the concentration of extracellular potassium; as external potassium is raised, the voltage range of the channel opening shifts to more positive voltages. The inward rectification is mainly due to the blockage of outward current by internal magnesium. Can be blocked by external barium
ATP-sensitive inward rectifier potassium channel 11 (KCNJ11, UniProt Q14654). This receptor is controlled by G proteins. Inward rectifier potassium channels are characterized by a greater tendency to allow potassium to flow into the cell rather than out of it. Their voltage dependence is regulated by the concentration of extracellular potassium; as external potassium is raised, the voltage range of the channel opening shifts to more positive voltages. The inward rectification is mainly due to the blockage of outward current by internal magnesium. Can be blocked by extracellular barium
ATP-binding cassette sub-family C member 9 (ABCC9, UniProt O60706)

Enzyme or complex: ATP-sensitive inward rectifier potassium channel (IKATP)